Reaction: an insulin-like growth factor-binding protein 5 (MNXM18624) + H2O (WATER) = 2 C-terminal proteinogenic amino-acid residue (MNXM729060)
Not balanced or not checked.
Compounds:
- an insulin-like growth factor-binding protein 5 (MNXM18624; metacycM:IGFBP5)
- H2O (WATER; mnx:WATER), H2O, charge 0, SMILES [H]O[H]
- C-terminal proteinogenic amino-acid residue (MNXM729060; chebi:90782), C2H2NO2*2, charge -1, SMILES [*]N[C@@H]([*])C(=O)[O-]

The same reaction in each source database:
- MetaCyc: H2O + an insulin-like growth factor-binding protein 5 => 2 a peptide

Names: pappalysin-1
EC numbers: 3.4.24.79 (pappalysin-1)
Source identifiers: MetaCyc RXN-11692
MetaNetX MNXR117096
